Reaction: diphosphate (MNXM11) + (2E,6E,10E)-geranylgeranyl diphosphate (MNXM728266) = dimethylallyl diphosphate (MNXM132) + isopentenyl diphosphate (MNXM83)
Not balanced or not checked.
Compounds:
- diphosphate (MNXM11; chebi:33019), HO7P2, charge -3, SMILES [H]OP(=O)([O-])OP(=O)([O-])[O-]
- (2E,6E,10E)-geranylgeranyl diphosphate (MNXM728266; chebi:58756), C20H33O7P2, charge -3, SMILES CC(C)=CCC/C(C)=C/CC/C(C)=C/CC/C(C)=C/COP(=O)([O-])OP(=O)([O-])[O-]
- dimethylallyl diphosphate (MNXM132; chebi:57623), C5H9O7P2, charge -3, SMILES CC(C)=CCOP(=O)([O-])OP(=O)([O-])[O-]
- isopentenyl diphosphate (MNXM83; chebi:128769), C5H9O7P2, charge -3, SMILES C=C(C)CCOP(=O)([O-])OP(=O)([O-])[O-]

The same reaction in each source database:
- ModelSEED: Isopentenyldiphosphate + DMAPP = PPi + Geranylgeranyl diphosphate

Names: Dimethylallyltranstransferase; ERG20_1

Source identifiers: ModelSEED rxn30110
MetaNetX MNXR179147
